Organism: Streptococcus agalactiae serotype V (strain ATCC BAA-611 / 2603 V/R)

Member: S-adenosylmethionine:tRNA ribosyltransferase-isomerase, gene queA (SAG0797), UniProt Q8E0D7, EC 2.4.99.17
  7-aminomethyl-7-carbaguanosine(34) in tRNA + S-adenosyl-L-methionine = epoxyqueuosine(34) in tRNA + adenine + L-methionine + 2 H(+) [RHEA:32155]
  Location: Cytoplasm
  Function: Transfers and isomerizes the ribose moiety from AdoMet to the 7-aminomethyl group of 7-deazaguanine (preQ1-tRNA) to give epoxyqueuosine (oQ-tRNA).
  Evidence for the pathway: by sequence model
Member: Queuine tRNA-ribosyltransferase, gene tgt (SAG0396), UniProt Q8E1F9, EC 2.4.2.29
  7-aminomethyl-7-carbaguanine + guanosine(34) in tRNA = 7-aminomethyl-7-carbaguanosine(34) in tRNA + guanine [RHEA:24104]
  Cofactors: Zn(2+)
  Evidence for the pathway: by sequence model

Pathway: tRNA-queuosine biosynthesis (trna modification) in Streptococcus agalactiae serotype V (strain ATCC BAA-611 / 2603 V/R).
